DNAJA4 protein (gene DNAJA4, UniProt A8NJX6, BMDBP02406)

Organism: Bos taurus
Type: enzyme
General function: Posttranslational modification, protein turnover, chaperones

Associated metabolites
Zinc